Rho-related GTP-binding protein RhoV (gene Rhov, UniProt Q17QI8, BMDBP01600)

Organism: Bos taurus
Type: enzyme
EC: 3.6.5.2
General function: Involved in GTP binding
Specific function: Plays a role in the control of the actin cytoskeleton via activation of the JNK pathway.

Associated metabolites:
Magnesium